Members of one enzyme class:

- asparaginase. L-asparagine + H2O = L-aspartate + NH4(+)
- glutaminase. L-glutamine + H2O = L-glutamate + NH4(+)
- omega-amidase. a monoamide of a dicarboxylate + H2O = a dicarboxylate + NH4(+)
- amidase. a monocarboxylic acid amide + H2O = a monocarboxylate + NH4(+)
- urease. urea + 2 H2O + H(+) = hydrogencarbonate + 2 NH4(+)
- beta-ureidopropionase. 3-(carbamoylamino)propanoate + H2O + 2 H(+) = beta-alanine + NH4(+) + CO2
- ureidosuccinase. N-carbamoyl-L-aspartate + H2O + 2 H(+) = L-aspartate + NH4(+) + CO2
- formylaspartate deformylase. N-formyl-L-aspartate + H2O = L-aspartate + formate
- arylformamidase. N-formyl-L-kynurenine + H2O = L-kynurenine + formate + H(+)
- formyltetrahydrofolate deformylase. (6R)-10-formyltetrahydrofolate + H2O = (6S)-5,6,7,8-tetrahydrofolate + formate + H(+)
- penicillin amidase. a penicillin + H2O = 6-aminopenicillanate + a carboxylate
- biotinidase. biocytin + H2O = biotin + L-lysine
- aryl-acylamidase. an anilide + H2O = aniline + a carboxylate + H(+)
- N-acyl-aliphatic-L-amino acid amidohydrolase. (1) an N-acyl-L-amino acid + H2O = an L-alpha-amino acid + a carboxylate. (2) an N-acetyl-L-cysteine-S-conjugate + H2O = an S-substituted L-cysteine + acetate
- aspartoacylase. an N-acyl-L-aspartate + H2O = a carboxylate + L-aspartate
- acetylornithine deacetylase. N(2)-acetyl-L-ornithine + H2O = L-ornithine + acetate
- acyl-lysine deacylase. an N(6)-acyl-L-lysine + H2O = a carboxylate + L-lysine
- succinyl-diaminopimelate desuccinylase. N-succinyl-(2S,6S)-2,6-diaminopimelate + H2O = (2S,6S)-2,6-diaminopimelate + succinate
- nicotinamidase. nicotinamide + H2O = nicotinate + NH4(+)
- citrullinase. L-citrulline + H2O + 2 H(+) = L-ornithine + NH4(+) + CO2
- N-acetyl-beta-alanine deacetylase. N-acetyl-beta-alanine + H2O = beta-alanine + acetate
- pantothenase. (R)-pantothenate + H2O = (R)-pantoate + beta-alanine
- ceramidase. an N-acylsphing-4-enine + H2O = sphing-4-enine + a fatty acid
- choloylglycine hydrolase. glycocholate + H2O = cholate + glycine
- N-acetylglucosamine-6-phosphate deacetylase. N-acetyl-D-glucosamine 6-phosphate + H2O = D-glucosamine 6-phosphate + acetate
- N(4)-(beta-N-acetylglucosaminyl)-L-asparaginase. N(4)-(beta-N-acetyl-D-glucosaminyl)-L-asparagine + H2O = N-acetyl-beta-D-glucosaminylamine + L-aspartate + H(+)
- Deleted entry
- N-acetylmuramoyl-L-alanine amidase. Hydrolyzes the link between N-acetylmuramoyl residues and L-amino acid residues in certain cell-wall glycopeptides
- 2-(acetamidomethylene)succinate hydrolase. 2-(acetamidomethylene)succinate + 2 H2O + H(+) = succinate semialdehyde + acetate + NH4(+) + CO2
- 5-aminopentanamidase. 5-aminopentanamide + H2O = 5-aminopentanoate + NH4(+)
- formylmethionine deformylase. N(alpha)-formyl-L-methionine + H2O = formate + L-methionine
- hippurate hydrolase. N-benzoylglycine + H2O = benzoate + glycine
- N-acetylglucosamine deacetylase. N-acetyl-D-glucosamine + H2O = D-glucosamine + acetate
- Transferred entry: 3.4.13.5 (Xaa-methyl-His dipeptidase)
- D-glutaminase. D-glutamine + H2O = D-glutamate + NH4(+)
- N-methyl-2-oxoglutaramate hydrolase. N-methyl-2-oxoglutaramate + H2O = methylamine + 2-oxoglutarate
- Transferred entry: 3.5.1.26 (N(4)-(beta-N-acetylglucosaminyl)-L-asparaginase)
- glutamin-(asparagin-)ase. (1) L-glutamine + H2O = L-glutamate + NH4(+). (2) L-asparagine + H2O = L-aspartate + NH4(+)
- alkylamidase. N-methylhexanamide + H2O = hexanoate + methylamine
- acylagmatine amidase. N(4)-benzoylagmatine + H2O = agmatine + benzoate
- chitin deacetylase. [(1->4)-N-acetyl-beta-D-glucosaminyl](n) + n H2O = chitosan + n acetate
- nicotinamide-nucleotide amidase. beta-nicotinamide D-ribonucleotide + H2O = nicotinate beta-D-ribonucleotide + NH4(+)
- peptidyl-glutaminase. [protein]-C-terminal-L-glutamine + H2O = [protein]-C-terminal-L-glutamate + NH4(+)
- protein-glutamine glutaminase. L-glutaminyl-[protein] + H2O = L-glutamyl-[protein] + NH4(+)
- Transferred entry: 6.3.4.6 (urea carboxylase)
- 6-aminohexanoate-oligomer exohydrolase. (1) [N-(6-aminohexanoyl)](n) + H2O = [N-(6-aminohexanoyl)](n-1) + 6-aminohexanoate. (2) N-(6-aminohexanoyl)-6-aminohexanoate + H2O = 2 6-aminohexanoate
- N-acetyldiaminopimelate deacetylase. N-acetyl-(2S,6S)-2,6-diaminopimelate + H2O = (2S,6S)-2,6-diaminopimelate + acetate
- acetylspermidine deacetylase. N(8)-acetylspermidine + H2O = spermidine + acetate
- formamidase. formamide + H2O = formate + NH4(+)
- pentanamidase. pentanamide + H2O = pentanoate + NH4(+)
- 4-acetamidobutyryl-CoA deacetylase. 4-acetamidobutanoyl-CoA + H2O = 4-aminobutanoyl-CoA + acetate
- peptide-N(4)-(N-acetyl-beta-glucosaminyl)asparagine amidase. Hydrolysis of an N(4)-(acetyl-beta-D-glucosaminyl)asparagine residue in which the glucosamine residue may be further glycosylated, to yield a (substituted) N-acetyl-beta-D-glucosaminylamine and a peptide containing an aspartate residue
- N-carbamoylputrescine amidase. N-carbamoylputrescine + H2O + 2 H(+) = putrescine + NH4(+) + CO2
- allophanate hydrolase. urea-1-carboxylate + H2O + 3 H(+) = 2 NH4(+) + 2 CO2
- long-chain-fatty-acyl-glutamate deacylase. an N-(long-chain-fatty-acyl)-L-glutamate + H2O = a long-chain fatty acid + L-glutamate
- N,N-dimethylformamidase. N,N-dimethylformamide + H2O = dimethylamine + formate
- tryptophanamidase. L-tryptophanamide + H2O = L-tryptophan + NH4(+)
- N-benzyloxycarbonylglycine hydrolase. N-benzyloxycarbonylglycine + H2O + H(+) = benzyl alcohol + glycine + CO2
- N-carbamoylsarcosine amidase. N-carbamoylsarcosine + H2O + 2 H(+) = sarcosine + NH4(+) + CO2
- N-(long-chain-acyl)ethanolamine deacylase. an N-(long-chain fatty acyl)ethanolamine + H2O = a long-chain fatty acid + ethanolamine
- Transferred entry: 4.3.3.8 (mimosinase)
- acetylputrescine deacetylase. N-acetylputrescine + H2O = putrescine + acetate
- 4-acetamidobutyrate deacetylase. 4-acetamidobutanoate + H2O = 4-aminobutanoate + acetate
- N(alpha)-benzyloxycarbonylleucine hydrolase. N-benzyloxycarbonyl-L-leucine + H2O + H(+) = benzyl alcohol + L-leucine + CO2
- theanine hydrolase. N(5)-ethyl-L-glutamine + H2O = ethylamine + L-glutamate
- 2-(hydroxymethyl)-3-(acetamidomethylene)succinate hydrolase. 2-(acetamidomethylene)-3-(hydroxymethyl)succinate + 2 H2O + H(+) = 2-(hydroxymethyl)-4-oxobutanoate + acetate + NH4(+) + CO2
- 4-methyleneglutaminase. 4-methylene-L-glutamine + H2O = 4-methylene-L-glutamate + NH4(+)
- N-formylglutamate deformylase. N-formyl-L-glutamate + H2O = formate + L-glutamate
- glycosphingolipid deacylase. Hydrolysis of gangliosides and neutral glycosphingolipids, releasing fatty acids to form the lyso-derivatives
- aculeacin-A deacylase. Hydrolysis of the amide bond in aculeacin A and related neutral lipopeptide antibiotics, releasing the long-chain fatty acid side-chain
- N-feruloylglycine deacylase. N-feruloylglycine + H2O = (E)-ferulate + glycine
- D-benzoylarginine-4-nitroanilide amidase. N(2)-benzoyl-D-arginine-4-nitroanilide + H2O = N(2)-benzoyl-D-arginine + 4-nitroaniline + H(+)
- carnitinamidase. (R)-carnitinamide + H2O = (R)-carnitine + NH4(+)
- chenodeoxycholoyltaurine hydrolase. taurochenodeoxycholate + H2O = chenodeoxycholate + taurine
- urethanase. urethane + H2O + H(+) = ethanol + NH4(+) + CO2
- arylalkyl acylamidase. an N-acetylarylalkylamine + H2O = an aralkylamine + acetate
- N-carbamoyl-D-amino-acid hydrolase. an N-carbamoyl-D-amino acid + H2O + 2 H(+) = a D-alpha-amino acid + NH4(+) + CO2
- glutathionylspermidine amidase. glutathionylspermidine + H2O = spermidine + glutathione
- phthalyl amidase. a phtalamide + H2O = phthalate + a primary amine
- Transferred entry: 3.5.1.25 (N-acetylglucosamine-6-phosphate deacetylase)
- N-acyl-D-amino-acid deacylase. an N-acyl-D-amino acid + H2O = a D-alpha-amino acid + a carboxylate
- N-acyl-D-glutamate deacylase. an N-acyl-D-glutamate + H2O = D-glutamate + a carboxylate
- N-acyl-D-aspartate deacylase. an N-acyl-D-aspartate + H2O = D-aspartate + a carboxylate
- biuret amidohydrolase. biuret + H2O = urea-1-carboxylate + NH4(+)
- (S)-N-acetyl-1-phenylethylamine hydrolase. (S)-N-acetyl-1-phenylethylamine + H2O = (S)-1-phenylethylamine + acetate
- mandelamide amidase. (R)-mandelamide + H2O = (R)-mandelate + NH4(+)
- N-carbamoyl-L-amino-acid hydrolase. an N-carbamoyl-L-alpha-amino acid + H2O + 2 H(+) = an L-alpha-amino acid + NH4(+) + CO2
- peptide deformylase. N-terminal N-formyl-L-methionyl-[peptide] + H2O = N-terminal L-methionyl-[peptide] + formate
- N-acetylglucosaminylphosphatidylinositol deacetylase. a 6-(N-acetyl-alpha-D-glucosaminyl)-1-(1,2-diacyl-sn-glycero-3-phospho)-1D-myo-inositol + H2O = a 6-(alpha-D-glucosaminyl)-1-(1,2-diacyl-sn-glycero-3-phospho)-1D-myo-inositol + acetate
- adenosylcobinamide hydrolase. adenosylcob(III)inamide + H2O = (R)-1-aminopropan-2-ol + adenosylcob(III)yrate
- N-substituted formamide deformylase. N-benzylformamide + H2O = benzylamine + formate
- pantetheine hydrolase. (R)-pantetheine + H2O = cysteamine + (R)-pantothenate
- glutaryl-7-aminocephalosporanic-acid acylase. (7R)-7-(4-carboxybutanamido)cephalosporanate + H2O = (7R)-7-aminocephalosporanate + glutarate
- gamma-glutamyl-gamma-aminobutyrate hydrolase. 4-(gamma-L-glutamylamino)butanoate + H2O = 4-aminobutanoate + L-glutamate
- N-malonylurea hydrolase. 3-oxo-3-ureidopropanoate + H2O = malonate + urea + H(+)
- succinylglutamate desuccinylase. N-succinyl-L-glutamate + H2O = L-glutamate + succinate
- acyl-homoserine-lactone acylase. an N-acyl-L-homoserine lactone + H2O = L-homoserine lactone + a carboxylate
- histone deacetylase. N(6)-acetyl-L-lysyl-[histone] + H2O = L-lysyl-[histone] + acetate
- fatty acid amide hydrolase. (1) N-(5Z,8Z,11Z,14Z-eicosatetraenoyl)-ethanolamine + H2O = ethanolamine + (5Z,8Z,11Z,14Z)-eicosatetraenoate. (2) (9Z)-octadecenamide + H2O = (9Z)-octadecenoate + NH4(+)
- (R)-amidase. (1) (R)-piperazine-2-carboxamide + H2O = (R)-piperazine-2-carboxylate + NH4(+). (2) beta-alaninamide + H2O = beta-alanine + NH4(+)
- L-proline amide hydrolase. (1) (S)-piperazine-2-carboxamide + H2O = (S)-piperazine-2-carboxylate + NH4(+). (2) L-prolinamide + H2O = L-proline + NH4(+)
- 2-amino-5-formylamino-6-ribosylaminopyrimidin-4(3H)-one 5'-monophosphate deformylase. 2-amino-5-formylamino-6-(5-phospho-D-ribosylamino)pyrimidin-4(3H)-one + H2O = 2,5-diamino-6-(1-D-ribosylamino)pyrimidin-4(3H)-one 5'-phosphate + formate + H(+)
- N-acetyl-1-D-myo-inositol-2-amino-2-deoxy-alpha-D-glucopyranoside deacetylase. 1D-myo-inositol 2-acetamido-2-deoxy-alpha-D-glucopyranoside + H2O = 1D-myo-inositol 2-amino-2-deoxy-alpha-D-glucopyranoside + acetate
- peptidoglycan-N-acetylglucosamine deacetylase. peptidoglycan-N-acetyl-D-glucosamine + H2O = peptidoglycan-D-glucosamine + acetate
- chitin disaccharide deacetylase. N,N'-diacetylchitobiose + H2O = N-acetyl-beta-D-glucosaminyl-(1->4)-D-glucosamine + acetate
- N-formylmaleamate deformylase. N-formylmaleamate + H2O = maleamate + formate + H(+)
- maleamate amidohydrolase. maleamate + H2O = maleate + NH4(+)
- UDP-3-O-acyl-N-acetylglucosamine deacetylase. a UDP-3-O-[(3R)-3-hydroxyacyl]-N-acetyl-alpha-D-glucosamine + H2O = a UDP-3-O-[(3R)-3-hydroxyacyl]-alpha-D-glucosamine + acetate
- sphingomyelin deacylase. (1) a sphingomyelin + H2O = sphing-4-enine-phosphocholine + a carboxylate. (2) a beta-D-glucosyl-(1<->1')-N-acylsphing-4-enine + H2O = beta-D-glucosyl-(1<->1)-sphing-4-enine + a fatty acid
- ureidoacrylate amidohydrolase. (1) (Z)-3-ureidoacrylate + H2O + H(+) = (Z)-3-aminoacrylate + NH4(+) + CO2. (2) (Z)-2-methylureidoacrylate + H2O + H(+) = (Z)-2-methylaminoacrylate + NH4(+) + CO2
- 2-oxoglutaramate amidase. 2-oxoglutaramate + H2O = 2-oxoglutarate + NH4(+)
- 2'-N-acetylparomamine deacetylase. 2'-N-acetylparomamine + H2O = paromamine + acetate
- 2'''-acetyl-6'''-hydroxyneomycin C deacetylase. 2'''-acetyl-6'''-hydroxyneomycin C + H2O = 6'''-deamino-6'''-hydroxyneomycin C + acetate
- N-acyl-aromatic-L-amino acid amidohydrolase. (1) an N-acyl-aromatic L-alpha-amino acid + H2O = an aromatic L-alpha-amino acid + a carboxylate. (2) an N-acetyl-L-cysteine-S-conjugate + H2O = an S-substituted L-cysteine + acetate
- mycothiol S-conjugate amidase. mycothiol S-conjugate + H2O = an N-acetyl-L-cysteine-S-conjugate + 1D-myo-inositol 2-amino-2-deoxy-alpha-D-glucopyranoside
- ureidoglycolate amidohydrolase. (S)-ureidoglycolate + H2O + 2 H(+) = glyoxylate + 2 NH4(+) + CO2
- 6-aminohexanoate-oligomer endohydrolase. [N-(6-aminohexanoyl)]n + H2O = [N-(6-aminohexanoyl)]n-x + [N-(6-aminohexanoyl)]x
- gamma-glutamyl hercynylcysteine S-oxide hydrolase. gamma-L-glutamyl-hercynylcysteine S-oxide + H2O = S-(hercyn-2-yl)-L-cysteine S-oxide + L-glutamate
- Pup amidohydrolase. [prokaryotic ubiquitin-like protein]-C-terminal-L-glutamine + H2O = [prokaryotic ubiquitin-like protein]-C-terminal-L-glutamate + NH4(+)
- Transferred entry: 3.5.99.11 (2-aminomuconate deaminase (2-hydroxymuconate-forming))
- protein N-terminal asparagine amidohydrolase. N-terminal L-asparaginyl-[protein] + H2O + H(+) = N-terminal L-aspartyl-[protein] + NH4(+)
- protein N-terminal glutamine amidohydrolase. N-terminal L-glutaminyl-[protein] + H2O = N-terminal L-glutamyl-[protein] + NH4(+)
- gamma-glutamylanilide hydrolase. N(5)-phenyl-L-glutamine + H2O = aniline + L-glutamate + H(+)
- protein deglycase. (1) N(omega)-(1-hydroxy-2-oxopropyl)-L-arginyl-[protein] + H2O = lactate + L-arginyl-[protein] + H(+). (2) N(6)-(1-hydroxy-2-oxopropyl)-L-lysyl-[protein] + H2O = lactate + L-lysyl-[protein] + H(+). (3) S-(1-hydroxy-2-oxopropyl)-L-cysteinyl-[protein] + H2O = lactate + L-cysteinyl-[protein] + H(+)
- N(2)-acetyl-L-2,4-diaminobutanoate deacetylase. (2S)-2-acetamido-4-aminobutanoate + H2O = L-2,4-diaminobutanoate + acetate
- oxamate amidohydrolase. oxamate + H2O = oxalate + NH4(+)
- jasmonoyl-L-amino acid hydrolase. a jasmonyl-L-amino acid + H2O = a jasmonate + an L-alpha-amino acid
- deaminated glutathione amidase. N-(4-oxoglutaryl)-L-cysteinylglycine + H2O = L-cysteinylglycine + 2-oxoglutarate
- N(5)-(cytidine 5'-diphosphoramidyl)-L-glutamine hydrolase. N(5)-(cytidine 5'-diphosphoramidyl)-L-glutamine + H2O = cytidine 5'-diphosphoramidate + L-glutamate + H(+)
- [amino group carrier protein]-lysine hydrolase. [amino-group carrier protein]-C-terminal-gamma-(L-lysyl)-L-glutamate + H2O = [amino-group carrier protein]-C-terminal-L-glutamate + L-lysine
- 1-carboxybiuret hydrolase. 1-carboxybiuret + H2O = urea-1,3-dicarboxylate + NH4(+)
- [amino group carrier protein]-ornithine hydrolase. [amino-group carrier protein]-C-terminal-gamma-(L-ornithyl)-L-glutamate + H2O = [amino-group carrier protein]-C-terminal-L-glutamate + L-ornithine
- N(alpha)-acyl-L-glutamine aminoacylase. an N(2)-acyl-L-glutamine + H2O = a carboxylate + L-glutamine
- (indol-3-yl)acetyl-L-aspartate hydrolase. (indol-3-yl)acetyl-L-aspartate + H2O = (indol-3-yl)acetate + L-aspartate
- N(4)-acetylcytidine amidohydrolase. N(4)-acetylcytidine + H2O = cytidine + acetate + H(+)
- N,N'-diacetylchitobiose non-reducing end deacetylase. N,N'-diacetylchitobiose + H2O = beta-D-glucosaminyl-(1->4)-N-acetyl-D-glucosamine + acetate
- N-methylcarbamate hydrolase. an N-methyl carbamate ester + H2O + H(+) = an alcohol + methylamine + CO2
- lipoamidase. N(6)-[(R)-lipoyl]-L-lysyl-[lipoyl-carrier protein] + H2O = L-lysyl-[lipoyl-carrier protein] + (R)-lipoate
- guanylurea hydrolase. guanylurea + H2O + 2 H(+) = guanidine + NH4(+) + CO2
- carboxyguanidine deiminase. carboxyguanidine + H2O = urea-1-carboxylate + NH4(+)
- methylenediurea deaminase. methylenediurea + 2 H2O + 2 H(+) = urea + formaldehyde + 2 NH4(+) + CO2
- Transferred entry: 3.5.1.108 (UDP-3-O-acyl-N-acetylglucosamine deacetylase)
- Transferred entry: 3.5.1.99 (fatty acid amide hydrolase)
- 4-deoxy-4-formamido-L-arabinose-phosphoundecaprenol deformylase. 4-deoxy-4-formamido-alpha-L-arabinopyranosyl di-trans,octa-cis-undecaprenyl phosphate + H2O = 4-amino-4-deoxy-alpha-L-arabinopyranosyl di-trans,octa-cis-undecaprenyl phosphate + formate
- Transferred entry: 3.5.1.110 (ureidoacrylate amidohydrolase)

These make up enzyme class EC 3.5.1.-: Hydrolases > Acting on carbon-nitrogen bonds, other than peptide bonds > In linear amides.
